Relations of Homo sapiens SPTLC1 in Recon X, through Pathway Commons
These relations were computed from reaction records, so a cited paper may support only one of the underlying steps.

SPTLC1 catalyses a step that follows the step catalysed by ABCD1 [PMID 17039367, 18854420]; ACSL1 [PMID 1531127, 9363775, 10548543]; ACSL3 [PMID 1531127]; ACSL5 [PMID 1531127]; FASN [PMID 2669958, 11756679, 15507492]; HACD1 [PMID 8602861, 8661012, 10395894, 10721716, 15489334]; HACD2 [PMID 8602861, 8661012, 10395894, 10721716, 15489334]; PLD2 [PMID 11182251]; PSPH [PMID 9188776, 9363775, 9573387, 10722674, 12213811, 17023427 and 10 more]; PTDSS1; PTDSS2 [PMID 9363775, 19014349]; SHMT1 [PMID 8505317, 8611185, 9038835, 9363775]; SLC1A4 [PMID 9363775, 14530974]; SLC1A5 [PMID 14530974]; SLC27A4 [PMID 9, 2009, 10518211, 12856180, 20086080]; SLC38A1 [PMID 10747860, 10891391, 10930503, 11325958, 11342143, 11414754]; SLC38A2 [PMID 10747860, 10891391, 10930503, 11325958, 11342143, 11414754]; SLC38A4 [PMID 10747860, 10891391, 10930503, 11325958, 11342143, 11414754]; SLC38A5 [PMID 9363775, 12845534]; SLC3A1 [PMID 14770310]; SLC3A2 [PMID 10734121, 10863037, 14770310]; SLC6A14 [PMID 10747860, 10891391, 10930503, 11325958, 11342143, 11414754 and 1 more]; SLC7A10 [PMID 10734121, 10863037, 14770310]; SLC7A5 [PMID 14770309, 14770310]; SLC7A6 [PMID 14770309, 14770310].
SPTLC1 catalyses a step that follows the step catalysed by SLC7A7 [PMID 14770310].
SPTLC1 catalyses a step that precedes the step catalysed by AACS [PMID 7061490, 9363775, 10722674, 10843999, 12623130, 17023427 and 12 more]; ACAT2 [PMID 9363775, 15733928]; ACLY [PMID 1371749, 2295639, 9363775, 10722674, 17023427, 17331073 and 16 more]; ACOT12 [PMID 238571, 2901103, 10843999, 14086739]; ACOT6 [PMID 9153233, 10092594, 10578051, 10817395, 10944470, 11013297 and 4 more]; ACP2 [PMID 3741411, 6884990, 10884298, 12239217, 12543708, 15026425]; ACP3 [PMID 3741411, 6884990, 10884298, 12239217, 12543708, 15026425]; ACP5 [PMID 3741411, 6884990, 10884298, 12239217, 12543708, 15026425]; ACP6 [PMID 3741411, 6884990, 10884298, 12239217, 12543708, 15026425]; ACSBG2 [PMID 9363775, 10722674, 10954726, 12975357, 16371355, 16868315 and 12 more]; ACSL1 [PMID 1531127, 9363775, 10548543, 10722674, 15292367, 17023427 and 12 more]; ACSL3 [PMID 1531127, 9363775, 10548543, 10722674, 11889465, 12525535 and 16 more]; ACSL4 [PMID 9363775, 10722674, 11889465, 12525535, 15292367, 17023427 and 12 more]; ACSL5 [PMID 1531127, 9363775, 10548543, 10722674, 17023427, 17331073 and 11 more]; ACSS2 [PMID 9363775, 10722674, 10843999, 12623130, 17023427, 17331073 and 9 more]; ALDH1A3 [PMID 6884990, 12810727]; ALDH3A1 [PMID 6884990, 9363775, 12810727]; ALDH3B1 [PMID 6884990, 9363775, 12810727]; ALDH3B2 [PMID 6884990, 9363775, 12810727]; ALPG [PMID 3741411, 6884990, 10884298, 12239217, 12543708, 15026425]; ALPI [PMID 3741411, 6884990, 10884298, 12239217, 12543708, 15026425]; ALPL [PMID 3741411, 6884990, 10884298, 12239217, 12543708, 15026425]; ALPP [PMID 3741411, 6884990, 10884298, 12239217, 12543708, 15026425]; BAAT [PMID 9153233, 10092594, 10578051, 10817395, 10884298, 10944470 and 6 more]; CHAT [PMID 10861222].
SPTLC1 catalyses a step that precedes the step catalysed by CPT1A [PMID 44, 3955080, 7551818, 7977144, 8214594, 8491807 and 30 more]; CPT1B [PMID 44, 3955080, 7551818, 7977144, 8214594, 8491807 and 30 more]; CPT1C [PMID 44, 3955080, 7551818, 7977144, 8214594, 8491807 and 29 more]; CPT2 [PMID 44, 1528846, 3955080, 7551818, 7977144, 8214594 and 30 more]; ENPP1 [PMID 3741411, 6884990, 10884298, 12239217, 12543708, 15026425]; FASN [PMID 11756679, 15507492]; GLYCTK [PMID 4561013, 12815048]; GPD2 [PMID 1924964, 2009071, 2884217, 7341659, 10843999]; IDH1 [PMID 1735445, 1988962, 2355017, 6361812, 7892212]; IDH2 [PMID 1735445, 1988962, 2355017, 6361812, 7892212]; KDSR [PMID 9363775, 10722674, 15328338, 17023427, 17331073, 19416851 and 9 more]; LEFTY1 [PMID 438652, 6173037, 10749848, 10884298, 15026425]; NUDT12 [PMID 3741411, 6884990, 10884298, 12239217, 12543708, 15026425]; PYCR1 [PMID 438652, 6173037, 10749848, 10884298, 15026425]; PYCR2 [PMID 438652, 6173037, 10749848, 10884298, 15026425]; PYCR3 [PMID 438652, 6173037, 10749848, 10884298, 15026425]; SLC25A16 [PMID 9363775, 10722674, 11158296, 14598172, 17023427, 17242360 and 11 more]; SLC27A2 [PMID 9363775, 10198260, 10479480, 10722674, 10749848, 11591435 and 18 more]; SLC27A3 [PMID 16357361, 16868315, 17495600, 17901542]; SLC27A4 [PMID 9, 2009, 9363775, 10518211, 12856180, 15653672 and 5 more]; SLC27A5 [PMID 9363775, 10479480, 10722674, 10749848, 11980911, 16357361 and 14 more]; SLC27A6 [PMID 16357361, 16868315, 17495600, 17901542].
SPTLC1 controls consumption of L-serine; palmitoyl-CoA(4-) [PMID 9363775].
SPTLC1 controls production of 3-dehydrosphinganinium(1+) [PMID 9363775]; coenzyme A(4-) [PMID 9363775, 10722674, 17023427, 17331073, 19416851, 20182505 and 7 more].
SPTLC1 is in a complex with SPTLC2 [PMID 14681455, 17023427, 17331073, 19416851, 33558761].